Nicotinamide adenine dinucleotide biosynthetic pathway
NAD + biosynthesis, aging, and disease. Sean Johnson, et al. F1000Res. 2018;7:132. PMC5795269, F1

( A) The NAD +biosynthetic pathway from the precursor nicotinamide (NIC). The pathway is mediated by nicotinamide phosphoribosyltransferase (NAMPT), which produces nicotinamide mononucleotide (NMN). NMN is immediately converted to NAD + by NMN adenylyltransferases (NMNATs). Multiple enzymes consume NAD +, producing nicotinamide and various products. NIC can be salvaged to begin the biosynthetic pathway again. NMRK1 and NMRK2 (also known as NRK1 and NRK2), as well as CD73, can produce NMN and NR. (B) Enzymatic activity of sirtuins. The most common enzymatic reaction performed by sirtuins is the deacetylation of acetylated substrate proteins. The resulting products from the consumption of NAD + are NIC and O-acetyl-ADP-ribose. Sirtuins can also catalyze several other deacylation reactions. ( C) Enzymatic activity of poly-ADP-ribose polymerases (PARPs). In response to DNA damage, PARPs synthesize poly-ADP-ribose chains on a variety of target proteins, including itself, to act as a signal for DNA repair enzymes. The reaction produces the ADP-ribose chains and NIC. ( D) Enzymatic activity of CD38. The CD38 ectoenzyme catalyzes the synthesis of ADP-ribose (ADPR) or cyclic ADPR (cADPR) from NAD +. ( E) Enzymatic activity of SARM1. A newly discovered class of NADase, SARM1, consumes axonal NAD + after injury, catalyzing the synthesis of ADPR and NIC as well as a small amount of cADPR.

Candidate Homo sapiens genes, from OCR of the figure and alias matching: NAMPT, SARM1, CD38, ACY1
